Pyruvate fermentation to lactate in Nitratidesulfovibrio vulgaris (strain DP4) (Desulfovibrio vulgaris)

Class: Fermentation

Sub-pathway: (S)-lactate from pyruvate
Step 1 of 1: L-lactate dehydrogenase, gene ldh (Dvul_2352), UniProt A1VG02, EC 1.1.1.27
  (S)-lactate + NAD(+) = pyruvate + NADH + H(+) [RHEA:23444]
  Regulation: Allosterically activated by fructose 1,6-bisphosphate (FBP).
  Location: Cytoplasm
  Function: Catalyzes the conversion of lactate to pyruvate.
  Evidence for the pathway: by sequence model
